Milnacipran hydrochloride (JAN/USAN)
KEGG drug D01107
Also called: Savella (TN); Toledomin (TN)

Properties
Formula: C15H22N2O. HCl
Exact mass: 282.1499
Mol weight: 282.81

Efficacy
Antidepressant, Serotonin-noradrenaline reuptake inhibitor (SNRI)

Targets
SLC6A4 (HTT)
SLC6A2 (NAT1)

Pathways of the targets
Synaptic vesicle cycle (hsa04721)
Serotonergic synapse (hsa04726)

Class
Neuropsychiatric agent
DG01658  Serotonin and norepinephrine reuptake inhibitor (SNRI)

Classification
Anatomical Therapeutic Chemical (ATC) classification > N NERVOUS SYSTEM > N06 PSYCHOANALEPTICS > N06A ANTIDEPRESSANTS > N06AX Other antidepressants > N06AX17 Milnacipran
USP drug classification > Central Nervous System Agents > Fibromyalgia Agents > Milnacipran
Therapeutic category of drugs in Japan > 1  Agents affecting nervous system and sensory organs > 11  Agents affecting central nervous system > 117  Psychotropics > 1179  Others
Drug groups > Neuropsychiatric agent > DG01658  Serotonin and norepinephrine reuptake inhibitor (SNRI) > DG00960  Milnacipran
Target-based classification of drugs > Transporters > Solute carrier family > SLC6 > SLC6A2 (NAT1)
Target-based classification of drugs > Transporters > Solute carrier family > SLC6 > SLC6A4 (HTT)
New drug approvals in the USA [br08319.html] > New molecular entities and new therapeutic biological products
New drug approvals in the USA, Europe and Japan [br08328.html] > Approval dates by FDA, EMA and PMDA

Comment
selective serotonin norepinephrine reuptake inhibitor (SNRI)
Therapeutic category: 1179
ATC code: N06AX17
Chemical structure group: DG00960
Product (DG00960): D01107<JP/US>

Cross-references
CAS: 101152-94-7
PubChem: 7848170
ChEBI: 31854
LigandBox: D01107
NIKKAJI: J399.913K J441.395D
